Organism: Homo sapiens

Steps:

Step 1: Oxidation/reduction
Reaction: NAD+ + Acetaldehyde <=> NADH + Acetic acid
Compartment: cell
Catalyst: ALDH2 | ALDH1B1 | ALDH7A1 | ALDH3A2 | ALDH1A1 | ALDH1A2 | ALDH9A1

Genes (7): ALDH1A1, ALDH1A2, ALDH1B1, ALDH2, ALDH3A2, ALDH7A1, ALDH9A1

Name of the pathway: NAD+ + Acetaldehyde + H2O = NADH + Acetic acid ( Pyruvate metabolism )
INOH (Pathway Commons 12) MI0036732